# reduced ferredoxin:dinitrogen oxidoreductase (ATP-hydrolysing)
KEGG reaction R05185

Equation:
16 ATP + Nitrogen + 8 Reduced ferredoxin + 8 H+ + 16 H2O <=> 16 Orthophosphate + 16 ADP + 8 Oxidized ferredoxin + 2 Ammonia + Hydrogen

Compounds:
- H2O (C00001, H2O)
- ATP (C00002, C10H16N5O13P3)
- ADP (C00008, C10H15N5O10P2)
- Orthophosphate (C00009, H3PO4)
- Ammonia (C00014, NH3)
- H+ (C00080, H)
- Reduced ferredoxin (C00138)
- Oxidized ferredoxin (C00139)
- Hydrogen (C00282, H2)
- Nitrogen (C00697, N2)

Substrate-product pairs:
- ATP / ADP (RC00002)
- Ammonia / Nitrogen (RC02891)

Pathways:
- Nitrogen metabolism (map00910)
- Metabolic pathways (map01100)
- Microbial metabolism in diverse environments (map01120)
- Nitrogen cycle (map01310)

Modules:
- Nitrogen fixation, nitrogen => ammonia (M00175)

Enzymes:
- 1.18.3.1 Transferred to (EC 1.18.6.1)

Orthologs:
- nitrogenase delta subunit (anfG, K00531)
- nitrogenase molybdenum-iron protein alpha chain (nifD, K02586)
- nitrogenase iron protein NifH (nifH, K02588)
- nitrogenase molybdenum-iron protein beta chain (nifK, K02591)

Comment:
- multi-step reaction (see R00002+R00067+R00153+R02802+R04782)

Cross-references:
- RHEA: 21451
